Text mining of the figure suggests these Homo sapiens genes: GEM, BAD, FAS
Text mining of the figure suggests these Mus musculus genes: Gem, Bad, Em, te, Fas

Caption: iPathwayGuide analysis shows the differentially regulated genes in the KEGG neurodegeneration pathway (multiple diseases) in the astrocytes of the AD group (AD00205) compared to the astrocytes of the healthy control group (AD00201).
Paper: Decoding the Role of Astrocytes in the Entorhinal Cortex in Alzheimer’s Disease Using High-Dimensional Single-Nucleus RNA Sequencing Data and Next-Generation Knowledge Discovery Methodologies: Focus on Drugs and Natural Product Remedies for Dementia. Peter Natesan Pushparaj, et al. Front Pharmacol. 2021;12:720170. PMC8918735, F7
Pathway figure: Decoding the Role of Astrocytes in the Entorhinal Cortex in Alzheimer’s Disease Using High-Dimensional Single-Nucleus RNA Sequencing Data and Next-Generation Knowledge Discovery Methodologies: Focus on Drugs and Natural Product Remedies for Dementia
